# Cinnamoyl-CoA
KEGG compound C00540
Also called: S-(Cinnamoyl) coenzyme A

Properties:
* Formula: C30H42N7O17P3S
* Exact mass: 897.1571
* Mol weight: 897.68

Reactions:
* ATP + trans-Cinnamate + CoA <=> AMP + Diphosphate + Cinnamoyl-CoA (R02255, EC 6.2.1.12)
* 3 Malonyl-CoA + Cinnamoyl-CoA <=> 4 CoA + Pinosylvin + 4 CO2 (R02505, EC 2.3.1.146)
* Cinnamaldehyde + CoA + NADP+ <=> Cinnamoyl-CoA + NADPH + H+ (R02506, EC 1.2.1.44)
* Cinnamoyl-CoA + 3 Malonyl-CoA <=> Pinocembrin chalcone + 4 CoA + 3 CO2 (R07987, EC 2.3.1.74)
* Cinnamoyl-CoA + [Reduced NADPH---hemoprotein reductase] + Oxygen <=> p-Coumaroyl-CoA + [Oxidized NADPH---hemoprotein reductase] + H2O (R08815, EC 1.14.14.91, 1.14.13.11)

Pathways:
* Phenylpropanoid biosynthesis (map00940)
* Flavonoid biosynthesis (map00941)
* Stilbenoid, diarylheptanoid and gingerol biosynthesis (map00945)
* Metabolic pathways (map01100)
* Biosynthesis of secondary metabolites (map01110)
* Degradation of aromatic compounds (map01220)

Classification:
* Lipids > FA  Fatty acyls > FA07 Fatty esters > FA0705 Fatty acyl CoAs
* Phytochemical compounds > Phenylpropanoids > Monolignols > Others

Cross-references:
* PubChem: 3821
* LIPIDMAPS: LMFA07050294
* KNApSAcK: C00007263
* NIKKAJI: J1.050.827D
